YHK8 (SGD:S000001090)
GO-CAM causal activity model. Organism: Saccharomyces cerevisiae S288C.

Annotated activities:
- YHK8 has no recorded molecular function [no data found: GO_REF:0000015]
- YHK8 acts in xenobiotic detoxification by transmembrane export across the plasma membrane [sequence alignment: PMID 9046086]
Other statements:
- YHK8 (located in cell periphery) [high throughput direct assay: PMID 26928762]
- YHK8 (located in plasma membrane) [sequence similarity: PMID 9046086]